MNXR120327: reaction in the MetaNetX namespace

Reaction: L-alanine (MNXM1105732) + a holo-[SfmB glycyl-carrier protein] (MNXM147421) + glycine (MNXM29) + a fatty acid (MNXM739618) = an acyl-L-alanyl-glycyl-[SfmB peptidyl-carrier-protein] (MNXM147433) + 3 H2O (WATER)
Not balanced or not checked.

The same reaction in each source database:
- MetaCyc RXN-16725: a fatty acid + L-alanine + glycine + a holo-[SfmB glycyl-carrier protein] + H+ = an acyl-L-alanyl-glycyl-[SfmB peptidyl-carrier-protein] + 3 H2O
